Reactions with no subsystem in Geobacillus icigianus (part 3 of 4)
Subsystem of Kulyashov2020 - Genome-Scale Metabolic Model for Geobacillus icigianus (BioModels BIOMD0000001091), a genome-scale metabolic model of Geobacillus icigianus. It holds 509 reactions and 529 genes.

- 2-Demethylmenaquinone 8 + Glycerol-3-phosphate => 2-Demethylmenaquinol 8 + Glycerone-phosphate in the cytosol. anaerobic glycerol-3-phosphate dehydrogenase (EC 1.1.99.5, 1.1.5.3), encoded by EP10_13380.
- 2-Demethylmenaquinone 8 + Glycolate => 2-Demethylmenaquinol 8 + Glyoxalate in the cytosol. Glycolate oxidase, encoded by EP10_00510 and EP10_00505 and EP10_00515.
- Glyoxalate + H2O + NAD <=> 2 H+ + NADH + Oxalate in the cytosol. aldehyde dehydrogenase (glyoxylate, NAD), encoded by KFX35753.1 and EP10_03375 and KFX31007.1 and EP10_02870 and KFX31370.1 and KFX34696.1 and KFX35669.1 and EP10_18170.
- Glycolate + Ubiquinone-8 <=> Glyoxalate + Ubiquinol-8 in the cytosol. Glycolate oxidase, encoded by EP10_00510 and EP10_00505 and EP10_00515.
- 2-Demethylmenaquinone 8 + S-Adenosyl-L-methionine => S-Adenosyl-homocysteine + H+ + Menaquinone 8 in the cytosol. S-adenosylmethione:2-demethylmenaquinone methyltransferase, no gene assigned.
- S-Adenosyl-L-methionine + [Myelin basic protein]-arginine <=> S-Adenosyl-homocysteine + [Myelin basic protein]-N(omega)-methylarginine + H+ in the cytosol. S-Adenosyl-L-methionine:[myelin-basic-protein]-arginine Nw-methyltransferase (EC 2.1.1.126), encoded by KFX34019.1.
- S-Adenosyl-L-methionine + UroporphyrinogenIII <=> S-Adenosyl-homocysteine + Precorrin 1 + H+ in the cytosol. S-adenosyl-L-methionine:uroporphyrinogen-III C-methyltransferase (EC 2.1.1.107), encoded by EP10_11195 and EP10_10535.
- S-Adenosyl-L-methionine + Precorrin 1 <=> S-Adenosyl-homocysteine + Precorrin 2 in the cytosol. S-adenosyl-L-methionine:precorrin-1 C-methyltransferase (EC 2.1.1.107), encoded by EP10_11195 and EP10_10535.
- S-Adenosyl-L-methionine + [Ribulose-1,5-bisphosphate-carboxylase]-lysine <=> S-Adenosyl-homocysteine + [Ribulose-1,5-bisphosphate-carboxylase]-N6-methyl-L-lysine + H+ in the cytosol. S-Adenosyl-L-methionine:[3-phospho-D-glycerate-carboxy-lyase (dimerizing)]-lysine N6-methyltransferase (EC 2.1.1.127), encoded by KFX32855.1.
- S-Adenosyl-L-methionine + Phospholipid olefinic fatty acid <=> S-Adenosyl-homocysteine + Phospholipid methylene fatty acid + H+ in the cytosol. S-Adenosyl-L-methionine:unsaturated-phospholipid methyltransferase (methenylating) (EC 2.1.1.16), encoded by EP10_12315.
- S-Adenosyl-L-methionine + Cobalt-precorrin 2 + 2 H+ <=> S-Adenosyl-homocysteine + Cobalt-precorrin 3 in the cytosol. Cobalt-precorrin-2 C(20)-methyltransferase (EC 2.1.1.151), encoded by EP10_11165.
- H+ + Menaquinone 8 + NADH => Menaquinol 8 + NAD in the cytosol. NADH dehydrogenase (menaquinone-8 & 0 protons) (EC 1.6.5.3), encoded by (KFX33079.1 and KFX33078.1 and EP10_04655 and KFX33080.1 and EP10_10895 and KFX33076.1 and KFX33074.1 and KFX36278.1 and KFX35408.1 and KFX33534.1 and EP10_04625 and KFX35402.1 and KFX32926.1) or EP10_08710.
- Fumarate + Menaquinol 8 <=> Menaquinone 8 + Succinate in the cytosol. fumarate reductase (EC 1.3.99.1), encoded by EP10_09660 or EP10_09670 or (EP10_09660 and EP10_09655).
- S-Dihydroorotate + Menaquinone 8 => Menaquinol 8 + Orotate in the cytosol. dihydroorotic acid (menaquinone-8) (EC 1.3.3.1), encoded by (EP10_14820 and EP10_14825) or (KFX31716.1 and KFX31717.1 and KFX35894.1 and KFX36825.1).
- Glycerol-3-phosphate + Menaquinone 8 => Glycerone-phosphate + Menaquinol 8 in the cytosol. glycerol-3-phosphate dehydrogenase (menaquinone-8) (EC 1.1.99.5), encoded by EP10_13380.
- L-Malate + Menaquinone 8 => Menaquinol 8 + Oxaloacetate in the cytosol. Malate dehydrogenase (menaquinone 8 as acceptor) (EC 1.1.99.16), encoded by KFX32575.1 and EP10_12450.
- L-Lactate + Menaquinone 8 => Menaquinol 8 + Pyruvate in the cytosol. L-Lactate dehydrogenase (menaquinone) (EC 1.1.2.3), encoded by EP10_05275.
- Glycolate + Menaquinone 8 => Glyoxalate + Menaquinol 8 in the cytosol. Glycolate oxidase, encoded by EP10_00505 and EP10_00510 and EP10_00515.
- Ubiquinone-8 + Succinate <=> Fumarate + Ubiquinol-8 in the cytosol. fumarate reductase complex (i.e. FRD, involved in anaerobic respiration, repressed in aerobic respiration) (EC 1.3.5.1, 1.3.99.1), encoded by EP10_09660 or EP10_09670 or (EP10_09660 and EP10_09655).
- ATP + H+ + ribose-5-phosphate <=> ADP + Ribose 1,5-bisphosphate in the cytosol. ATP:D-ribose-5-phosphate 1-phosphotransferase (EC 2.7.1.18), encoded by EP10_10295 and KFX33106.1.
- Guanosine + H2O + H+ <=> NH3 + Xanthosine in the cytosol. Guanosine aminohydrolase (EC 3.5.4.15), encoded by EP10_13025.
- 1,2-Dianteisopentadecanoyl-sn-glycerol + UDP-glucose <=> Monoglucosyl-1,2 dianteisopentadecanoylglycerol + UDP in the cytosol. anteisopentadecanoyl-UDP-glucosyltransferase (monoglucosyl), encoded by EP10_18830.
- Monoglucosyl-1,2 dianteisopentadecanoylglycerol + UDP-glucose <=> Diglucosyl-1,2 dianteisopentadecanoylglycerol + UDP in the cytosol. anteisopentadecanoyl-UDP-glucosyltransferase (diglucosyl), encoded by EP10_18830.
- N-Acyl-D-mannosamine 6-phosphate <=> N-Acyl-D-glucosamine 6-phosphate in the cytosol. N-Acyl-D-glucosamine 6-phosphate 2-epimerase (EC 5.1.3.9), encoded by KFX31214.1 and EP10_17475.
- Putrescine + Spermidine <=> 1,3-Propanediamine + Homospermidine in the cytosol. Spermidine:putrescine 4-aminobutyltransferase (propane-1,3-diamine-forming) (EC 2.5.1.44, 2.5.1.45), encoded by (KFX35062.1 and KFX36246.1 and KFX35063.1 and EP10_04835) or KFX35700.1.
- FADH2 + Ubiquinone-8 => FAD + H+ + Ubiquinol-8 in the cytosol. succinate dehyrdogenase, encoded by (EP10_09660 and EP10_09655) or EP10_09670.
- CMP-N-acetylneuraminate + GT1a <=> CMP + GQ1 + H+ in the cytosol. rxn03463 (EC 2.4.99.8), encoded by EP10_06930.
- Neu5Ac + GT1b <=> GQ1 + H2O in the cytosol. Acylneuraminyl hydrolase (EC 3.2.1.18), encoded by EP10_18475.
- ATP + Nucleoside phosphate <=> ADP + NDP in the cytosol. ATP:nucleoside-phosphate phosphotransferase (EC 2.7.4.4), encoded by EP10_01275 and KFX36466.1.
- NTP + H2O <=> NDP + H+ + Phosphate in the cytosol. NTP phosphohydrolase (EC 3.6.1.15), encoded by KFX33307.1.
- H2O + PPi => H+ + 2 Phosphate in the cytosol. diphosphate phosphohydrolase (EC 3.6.1.1), encoded by EP10_12120.
- S-Adenosyl-L-methionine + Tetrahydropteroyltri-L-glutamate => S-Adenosyl-homocysteine + H+ + 5-Methyltetrahydropteroyltri-L-glutamate in the cytosol. Methyltransferase (EC 2.1.1.-), encoded by EP10_01455 and KFX36421.1.
- 1,2-Diacyl-sn-glycerol ditetradec-7-enoyl + ATP <=> ADP + 1,2-ditetradec-7-enoyl-sn-glycerol 3-phosphate in the cytosol. diacylglycerol kinase (n-C14:1) (EC 2.7.1.107), encoded by EP10_05435 and KFX34880.1.
- CTP + 1,2-ditetradec-7-enoyl-sn-glycerol 3-phosphate <=> CDP-1,2-ditetradec-7-enoylglycerol + H+ + PPi in the cytosol. CDP-diacylglycerol synthetase (n-C14:1) (EC 2.7.7.41), encoded by KFX31150.1 and EP10_17135.
- CDP-1,2-ditetradec-7-enoylglycerol + Glycerol-3-phosphate <=> CMP + Phosphatidylglycerophosphate ditetradec-7-enoyl in the cytosol. Phosphatidylglycerol synthase (n-C14:1) (EC 2.7.8.5), encoded by EP10_17355 and KFX31191.1.
- CDP-1,2-ditetradec-7-enoylglycerol + L-Serine => CMP + 2 H+ + phosphatidylserine ditetradec-7-enoyl in the cytosol. Phosphatidylserine syntase (n-C14:1) (EC 2.7.8.8), encoded by EP10_06680.
- 2 H+ + phosphatidylserine ditetradec-7-enoyl <=> CO2 + phosphatidylethanolamine ditetradec-7-enoyl in the cytosol. Phosphatidylserine decarboxylase (n-C14:1) (EC 4.1.1.65), encoded by KFX34403.1 and EP10_06675.
- GLCN + NAD <=> 5-Dehydrogluconate + H+ + NADH in the cytosol. D-Gluconate:NAD+ 5-oxidoreductase (EC 1.1.1.69), encoded by KFX31590.1.
- GLCN + NADP <=> 5-Dehydrogluconate + H+ + NADPH in the cytosol. D-Gluconate:NADP+ 5-oxidoreductase (EC 1.1.1.69), encoded by KFX31590.1.
- ATP + H+ + Isobutyrate <=> ADP + 2-Methylpropionyl phosphate in the cytosol. ATP:branched-chain-fatty-acid 1-phosphotransferase (EC 2.7.2.14), encoded by KFX35756.1 and KFX31172.1.
- O-Acetyl-L-serine + trdrd + H2S2O3 => Acetate + L-Cysteine + H+ + Sulfite + trdox in the cytosol. O3-acetyl-L-serine:thiosulfate 2-amino-2-carboxyethyltransferase (reducing, L-cysteine-forming) (EC 2.5.1.49, 2.5.1.47), encoded by EP10_00470 and EP10_14950 and KFX31542.1 and KFX36743.1 and KFX36247.1.
- ADP + Glucose-1-phosphate <=> ADPglucose + Phosphate in the cytosol. ADP:alpha-D-aldose-1-phosphate adenylyltransferase (EC 2.7.7.36), encoded by KFX32985.1.
- alpha-Amino acid + H2O + NAD <=> 2-Oxo acid + NADH + NH3 in the cytosol. alpha-amino acid:NAD+ oxidoreductase (deaminating) (EC 1.4.1.3, 1.4.1.4, 1.4.1.5, 1.4.1.8, 1.4.1.19, 1.4.1.12, 1.4.1.15, 1.4.1.10, 1.4.1.20, 1.4.1.1, 1.4.1.9, 1.4.1.2, 1.4.1.7), encoded by KFX32541.1 and KFX34474.1 and EP10_06415.
- L-Amino acid + H2O + NAD <=> 2-Oxo acid + NADH + NH3 in the cytosol. L-amino-aicd:NAD+ oxidoreductase (deaminating) (EC 1.4.1.5), encoded by KFX32541.1 and KFX34474.1 and EP10_06415.
- alpha-Amino acid + H2O + NADP <=> 2-Oxo acid + NADPH + NH3 in the cytosol. alpha-amino acid:NADP+ oxidoreductase (deaminating) (EC 1.4.1.3, 1.4.1.4, 1.4.1.5, 1.4.1.8, 1.4.1.19, 1.4.1.12, 1.4.1.15, 1.4.1.10, 1.4.1.20, 1.4.1.1, 1.4.1.9, 1.4.1.2, 1.4.1.7), encoded by KFX32541.1 and KFX34474.1 and EP10_06415.
- Glycerophosphoglycerol + H2O => Glycerol-3-phosphate + Glycerol + H+ in the cytosol. Glycerophosphodiester phosphodiesterase (EC 3.1.4.46), encoded by EP10_06435.
- Glycerol-3-phosphate + Ubiquinone-8 => Glycerone-phosphate + Ubiquinol-8 in the cytosol. sn-glycerol 3-phosphate:ubiquinone-8 oxidoreductase (EC 1.1.99.5, 1.1.5.3), encoded by EP10_13380.
- CDP-1,2-dihexadecanoylglycerol + Glycerol-3-phosphate <=> CMP + Phosphatidylglycerophosphate dihexadecanoyl in the cytosol. Phosphatidylglycerol synthase (n-C16:0) (EC 2.7.8.5), encoded by EP10_17355 and KFX31191.1.
- CDP-1,2-dioctadec-11-enoylglycerol + Glycerol-3-phosphate <=> CMP + Phosphatidylglycerophosphate dioctadec-11-enoyl in the cytosol. Phosphatidylglycerol synthase (n-C18:1) (EC 2.7.8.5), encoded by EP10_17355 and KFX31191.1.
- Dodecanoyl-ACP + Glycerol-3-phosphate => 1-dodecanoyl-sn-glycerol 3-phosphate + ACP in the cytosol. glycerol-3-phosphate acyltransferase (C12:0) (EC 2.3.1.15), encoded by KFX32880.1 or (EP10_16800 and EP10_11305).
- 1-dodecanoyl-sn-glycerol 3-phosphate + Dodecanoyl-ACP + H+ => ACP + 1,2-didodecanoyl-sn-glycerol 3-phosphate in the cytosol. 1-tetradecanoyl-sn-glycerol 3-phosphate O-acyltransferase (n-C12:0) (EC 2.3.1.51), encoded by EP10_12215.
- CTP + 1,2-didodecanoyl-sn-glycerol 3-phosphate <=> CDP-1,2-didodecanoylglycerol + H+ + PPi in the cytosol. CDP-diacylglycerol synthetase (n-C12:0) (EC 2.7.7.41), encoded by KFX31150.1 and EP10_17135.
- CDP-1,2-didodecanoylglycerol + L-Serine => CMP + 2 H+ + phosphatidylserine didodecanoyl in the cytosol. Phosphatidylserine syntase (n-C12:0) (EC 2.7.8.8), encoded by EP10_06680.
- 2 H+ + phosphatidylserine didodecanoyl <=> CO2 + phosphatidylethanolamine didodecanoyl in the cytosol. Phosphatidylserine decarboxylase (n-C12:0) (EC 4.1.1.65), encoded by KFX34403.1 and EP10_06675.
- CDP-1,2-didodecanoylglycerol + Glycerol-3-phosphate <=> CMP + Phosphatidylglycerophosphate didodecanoyl in the cytosol. Phosphatidylglycerol synthase (n-C12:0) (EC 2.7.8.5), encoded by EP10_17355 and KFX31191.1.
- 1,2-Diacyl-sn-glycerol didodecanoyl + ATP <=> ADP + 1,2-didodecanoyl-sn-glycerol 3-phosphate in the cytosol. diacylglycerol kinase (n-C12:0) (EC 2.7.1.107), encoded by EP10_05435 and KFX34880.1.
- Glycerol-3-phosphate + Myristoyl-ACP => 1-tetradecanoyl-sn-glycerol 3-phosphate + ACP in the cytosol. glycerol-3-phosphate acyltransferase (C14:0) (EC 2.3.1.15), encoded by KFX32880.1 or (EP10_16800 and EP10_11305).
- Glycerol-3-phosphate + 2 H+ + Octadecenoyl-ACP => 1-octadec-11-enoyl-sn-glycerol 3-phosphate + ACP in the cytosol. glycerol-3-phosphate acyltransferase (C18:1) (EC 2.3.1.15), encoded by KFX32880.1 or (EP10_16800 and EP10_11305).
- 1-octadec-11-enoyl-sn-glycerol 3-phosphate + H+ + Octadecenoyl-ACP => ACP + 1,2-dioctadec-11-enoyl-sn-glycerol 3-phosphate in the cytosol. 1-octadec-7-enoyl-sn-glycerol 3-phosphate O-acyltransferase (n-C18:1) (EC 2.3.1.51), encoded by EP10_12215.
- 1,2-Diacyl-sn-glycerol dioctadec-11-enoyl + ATP <=> ADP + 1,2-dioctadec-11-enoyl-sn-glycerol 3-phosphate in the cytosol. diacylglycerol kinase (n-C18:1) (EC 2.7.1.107), encoded by KFX34880.1 and EP10_05435.
- CTP + 1,2-dioctadec-11-enoyl-sn-glycerol 3-phosphate <=> CDP-1,2-dioctadec-11-enoylglycerol + H+ + PPi in the cytosol. CDP-diacylglycerol synthetase (n-C18:1) (EC 2.7.7.41), encoded by KFX31150.1 and EP10_17135.
- CDP-1,2-dioctadec-11-enoylglycerol + L-Serine => CMP + 2 H+ + phosphatidylserine dioctadec-11-enoyl in the cytosol. Phosphatidylserine syntase (n-C18:1) (EC 2.7.8.8), encoded by EP10_06680.
- 2 H+ + phosphatidylserine dioctadec-11-enoyl <=> CO2 + phosphatidylethanolamine dioctadec-11-enoyl in the cytosol. Phosphatidylserine decarboxylase (n-C18:1) (EC 4.1.1.65), encoded by KFX34403.1 and EP10_06675.
- Glycerol-3-phosphate + 2 H+ + Tetradecenoyl-ACP => 1-tetradec-7-enoyl-sn-glycerol 3-phosphate + ACP in the cytosol. glycerol-3-phosphate acyltransferase (C14:1) (EC 2.3.1.15), encoded by KFX32880.1 or (EP10_16800 and EP10_11305).
- 1-tetradec-7-enoyl-sn-glycerol 3-phosphate + H+ + Tetradecenoyl-ACP => ACP + 1,2-ditetradec-7-enoyl-sn-glycerol 3-phosphate in the cytosol. 1-tetradec-7-enoyl-sn-glycerol 3-phosphate O-acyltransferase (n-C14:1) (EC 2.3.1.51), encoded by EP10_12215.
- Glycerol-3-phosphate + H+ + Palmitoyl-CoA => 1-hexadecanoyl-sn-glycerol 3-phosphate + CoA in the cytosol. glycerol-3-phosphate: acyl-coa acyltransferase (16:0) (EC 2.3.1.15), encoded by KFX32880.1 or (EP10_16800 and EP10_11305).
- 1-hexadecanoyl-sn-glycerol 3-phosphate + Palmitoyl-ACP + H+ => ACP + 1,2-dihexadecanoyl-sn-glycerol 3-phosphate in the cytosol. 1-hexadecanoyl-sn-glycerol 3-phosphate O-acyltransferase (n-C16:0) (EC 2.3.1.51), encoded by EP10_12215.
- 1,2-Diacyl-sn-glycerol dihexadecanoyl + ATP <=> ADP + 1,2-dihexadecanoyl-sn-glycerol 3-phosphate in the cytosol. diacylglycerol kinase (n-C16:0) (EC 2.7.1.107), encoded by KFX34880.1 and EP10_05435.
- CTP + 1,2-dihexadecanoyl-sn-glycerol 3-phosphate <=> CDP-1,2-dihexadecanoylglycerol + H+ + PPi in the cytosol. CDP-diacylglycerol synthetase (n-C16:0) (EC 2.7.7.41), encoded by KFX31150.1 and EP10_17135.
- CDP-1,2-dihexadecanoylglycerol + L-Serine => CMP + 2 H+ + phosphatidylserine dihexadecanoyl in the cytosol. Phosphatidylserine syntase (n-C16:0) (EC 2.7.8.8), encoded by EP10_06680.
- 2 H+ + phosphatidylserine dihexadecanoyl <=> CO2 + phosphatidylethanolamine dihexadecanoyl in the cytosol. Phosphatidylserine decarboxylase (n-C16:0) (EC 4.1.1.65), encoded by KFX34403.1 and EP10_06675.
- 1-hexadecanoyl-sn-glycerol 3-phosphate + Palmitoyl-CoA => CoA + 1,2-dihexadecanoyl-sn-glycerol 3-phosphate in the cytosol. palmitoyl-1-acylglycerol-3-phosphate O-acyltransferase (EC 2.3.1.51), encoded by EP10_12215.
- Glycerol-3-phosphate + 2 H+ + Hexadecenoyl-ACP => 1-hexadec-9-enoyl-sn-glycerol 3-phosphate + ACP in the cytosol. glycerol-3-phosphate acyltransferase (C16:1) (EC 2.3.1.15), encoded by KFX32880.1 or (EP10_16800 and EP10_11305).
- 1-hexadec-9-enoyl-sn-glycerol 3-phosphate + H+ + Hexadecenoyl-ACP => ACP + 1,2-dihexadec-9-enoyl-sn-glycerol 3-phosphate in the cytosol. 1-hexadec-7-enoyl-sn-glycerol 3-phosphate O-acyltransferase (n-C16:1) (EC 2.3.1.51), encoded by EP10_12215.
- CTP + 1,2-dihexadec-9-enoyl-sn-glycerol 3-phosphate <=> CDP-1,2-dihexadec-9-enoylglycerol + H+ + PPi in the cytosol. CDP-diacylglycerol synthetase (n-C16:1) (EC 2.7.7.41), encoded by KFX31150.1 and EP10_17135.
- CDP-1,2-dihexadec-9-enoylglycerol + L-Serine => CMP + 2 H+ + phosphatidylserine dihexadec-9-enoyl in the cytosol. Phosphatidylserine syntase (n-C16:1) (EC 2.7.8.8), encoded by EP10_06680.
- 2 H+ + phosphatidylserine dihexadec-9-enoyl <=> CO2 + phosphatidylethanolamine dihexadec-9enoyl in the cytosol. Phosphatidylserine decarboxylase (n-C16:1) (EC 4.1.1.65), encoded by KFX34403.1 and EP10_06675.
- CDP-1,2-dihexadec-9-enoylglycerol + Glycerol-3-phosphate <=> CMP + Phosphatidylglycerophosphate dihexadec-9-enoyl in the cytosol. Phosphatidylglycerol synthase (n-C16:1) (EC 2.7.8.5), encoded by EP10_17355 and KFX31191.1.
- 1,2-Diacyl-sn-glycerol dihexadec-9-enoyl + ATP <=> ADP + 1,2-dihexadec-9-enoyl-sn-glycerol 3-phosphate in the cytosol. diacylglycerol kinase (n-C16:1) (EC 2.7.1.107), encoded by KFX34880.1 and EP10_05435.
- Palmitoyl-ACP + Glycerol-3-phosphate + 2 H+ => 1-hexadecanoyl-sn-glycerol 3-phosphate + ACP in the cytosol. glycerol-3-phosphate acyltransferase (C16:0) (EC 2.3.1.15), encoded by KFX32880.1 or (EP10_16800 and EP10_11305).
- Peptidylproline (omega=180) <=> Peptidylproline (omega=0) in the cytosol. Peptidylproline cis-trans-isomerase (EC 5.2.1.8), encoded by KFX33963.1 and KFX30916.1.
- 2 Fe2+ + H+ + NAD <=> 2 fe3 + NADH in the cytosol. Fe2+:NAD+ oxidoreductase (EC 1.16.1.7), encoded by EP10_02485.
- Thiomorpholine 3-carboxylate + NADP <=> 3,4-Dehydrothiomorpholine-3-carboxylate + H+ + NADPH in the cytosol. thiomorpholine-3-carboxylate:NADP+ 5,6-oxidoreductase (EC 1.5.1.25), encoded by EP10_09735 and KFX35746.1 and EP10_02830 and KFX33328.1.
- Thiomorpholine 3-carboxylate + NAD <=> 3,4-Dehydrothiomorpholine-3-carboxylate + H+ + NADH in the cytosol. thiomorpholine-3-carboxylate:NAD+ 5,6-oxidoreductase (EC 1.5.1.25), encoded by EP10_09735 and KFX35746.1 and EP10_02830 and KFX33328.1.
- FMNH2 + O2 + Sulfoacetate => FMN + Glyoxalate + H2O + H+ + Sulfite in the cytosol. FMNH2-dependent monooxygenase (sulfoacetate), encoded by EP10_02815 and KFX35743.1 and EP10_09730 and KFX33327.1.
- 2-C-methyl-D-erythritol2-4-cyclodiphosphate + H+ + NADH => 1-Hydroxy-2-methyl-2-butenyl 4-diphosphate + H2O + NAD in the cytosol. 2C-methyl-D-erythritol 2,4 cyclodiphosphate dehydratase, encoded by EP10_05555.
- (R)-Mandelate + NAD <=> Benzoylformate + H+ + NADH in the cytosol. rxn02687 (EC 1.2.1.-, 1.1.1.379), encoded by EP10_17245 and KFX31171.1.
- 14-methyl-trans-pentadec-2-enoyl-ACP + H+ + NADPH => 14-methyl-pentadecanoyl-ACP + NADP in the cytosol. 14-methyl-trans-pentadec-2-enoyl-ACP:NADP+ oxidoreductase (A-specific) (EC 1.3.1.0), encoded by EP10_05220.
- ATP + Volemulose <=> ADP + Sedoheptulose 1-phosphate in the cytosol. ATP:sedoheptulose 1-phosphotransferase (EC 2.7.1.3), encoded by KFX31544.1.
- 1,2-Dianteisoheptadecanoyl-sn-glycerol + UDP-glucose <=> Monoglucosyl-1,2 dianteisoheptadecanoylglycerol + UDP in the cytosol. anteisoheptadecanoyl-UDP-glucosyltransferase (monoglucosyl), encoded by EP10_18830.
- Monoglucosyl-1,2 dianteisoheptadecanoylglycerol + UDP-glucose <=> Diglucosyl-1,2 dianteisoheptadecanoylglycerol + UDP in the cytosol. anteisoheptadecanoyl-UDP-glucosyltransferase (diglucosyl), encoded by EP10_18830.
- 24 CDPglycerol + Diglucosyl-1,2 dianteisoheptadecanoylglycerol => 24 CMP + Anteisoheptadecanoyllipoteichoic acid (n=24), linked, unsubstituted + 24 H+ in the cytosol. anteisoheptadecanoyl-lipoteichoic acid synthesis (n=24), linked, unsubstituted (EC 2.7.8.12), no gene assigned.
- Anteisoheptadecanoyllipoteichoic acid (n=24), linked, unsubstituted + 24 UDP-N-acetylglucosamine <=> Anteisoheptadecanoyllipoteichoic acid (n=24), linked, N-acetyl-D-glucosamine + 24 UDP in the cytosol. anteisoheptadecanoyl-lipoteichoic acid synthesis (n=24), linked, N-acetylglucosamine substituted (EC 2.7.8.-), encoded by EP10_15505.
- Anteisoheptadecanoyllipoteichoic acid (n=24), linked, unsubstituted + 24 UDP-glucose => Anteisoheptadecanoyllipoteichoic acid (n=24), linked, glucose substituted + 24 UDP in the cytosol. anteisoheptadecanoyl-lipoteichoic acid synthesis (n=24), linked, glucose substituted (EC 2.4.1.52), no gene assigned.
- 24 D-Alanine + 24 ATP + Anteisoheptadecanoyllipoteichoic acid (n=24), linked, unsubstituted => 24 AMP + Anteisoheptadecanoyllipoteichoic acid (n=24), linked, D-alanine substituted + 48 H+ + 24 PPi in the cytosol. anteisoheptadecanoyl-lipoteichoic acid synthesis (n=24), unlinked, D-alanine substituted, no gene assigned.
- 2 H+ + NADH + Riboflavin <=> NAD + Reduced riboflavin in the cytosol. reduced-riboflavin:NAD+ oxidoreductase (EC 1.5.1.41, 1.5.1.30), encoded by EP10_06915.
- 10-methyl-trans-undec-2-enoyl-ACP + H+ + NADPH => 10-methyl-undecanoyl-ACP + NADP in the cytosol. 10-methyl-trans-undec-2-enoyl-ACP:NADP+ oxidoreductase (A-specific) (EC 1.3.1.0), encoded by EP10_05220.
- TTP + NAD <=> dTDP + H+ + NADP in the cytosol. NAD kinase (dTTP) (EC 2.7.1.23), encoded by EP10_05005.
- Palmitoyllipoteichoic acid (n=24), linked, unsubstituted + 24 UDP-N-acetylglucosamine <=> Palmitoyllipoteichoic acid (n=24), linked, N-acetyl-D-glucosamine + 24 UDP in the cytosol. palmitoyl-lipoteichoic acid synthesis (n=24), linked, N-acetylglucosamine substituted (EC 2.7.8.-), encoded by EP10_15505.
- gly-pro-L + H2O => Glycine + L-Proline in the cytosol. methionyl aminopeptidase, encoded by (EP10_11655 and EP10_11005 and KFX32710.1 and KFX32829.1) or EP10_06835.
- 2 2-Methylbutyryl-CoA + O2 => 2 Tiglyl-CoA + 2 H2O in the cytosol. (S)-2-methylbutanoyl-CoA:oxygen 2,3-oxidoreductase (EC 1.3.99.2), encoded by EP10_08020 or (EP10_14010 and EP10_08725 and EP10_18130 and KFX33537.1 and EP10_18125 and EP10_02805 and EP10_15710 and EP10_17470 and EP10_13775 and EP10_13770).
- ATP + CoA + fa4 => AMP + fa4coa + PPi in the cytosol. FACOAL150(anteiso) (EC 6.2.1.3), encoded by EP10_18120 and EP10_08370 and EP10_17465 and EP10_16615 and EP10_16610 and EP10_09785 and EP10_02005 and EP10_07685.
- 8-methyl-trans-non-2-enoyl-ACP + H+ + NADPH => 8-methyl-nonanoyl-ACP + NADP in the cytosol. 8-methyl-trans-non-2-enoyl-ACP:NADP+ oxidoreductase (A-specific) (EC 1.3.1.0), encoded by EP10_05220.
- L-Lactate + Ubiquinone-8 => Pyruvate + Ubiquinol-8 in the cytosol. lactate oxidation (EC 1.1.2.3), encoded by EP10_05275.
- 6-methyl-trans-hept-2-enoyl-ACP + H+ + NADPH => 6-methyl-heptanoyl-ACP + NADP in the cytosol. 6-methyl-trans-hept-2-enoyl-ACP:NADP+ oxidoreductase (A-specific) (EC 1.3.1.0), encoded by EP10_05220.
- Anteisopentadecanoyllipoteichoic acid (n=24), linked, unsubstituted + 24 UDP-N-acetylglucosamine <=> Anteisopentadecanoyllipoteichoic acid (n=24), linked, N-acetyl-D-glucosamine + 24 UDP in the cytosol. anteisopentadecanoyl-lipoteichoic acid synthesis (n=24), linked, N-acetylglucosamine substituted (EC 2.7.8.-), encoded by EP10_15505.
- Biuret + H2O + H+ <=> CO2 + NH3 + Urea in the cytosol. Biuret amidohydrolase (EC 3.5.1.84), encoded by EP10_01295 and KFX31617.1 and KFX36470.1 and EP10_14285.
- D-Ribose <=> D-Ribulose in the cytosol. D-ribose aldose-ketose-isomerase (EC 5.3.1.20), encoded by EP10_12365.
- AIR + ATP + H2CO3 => 5'-Phosphoribosyl-4-carboxy-5-aminoimidazole + ADP + H+ + Phosphate in the cytosol. NCAIR synthetase and NCAIR mutase, encoded by EP10_03125 and EP10_03130.
- 2 Sucrose <=> 1F-beta-D-Fructosylsucrose + D-Glucose in the cytosol. sucrose:sucrose 1'-beta-D-fructosyltransferase (EC 2.4.1.99), encoded by KFX32841.1 and EP10_11075.
- H2O + Maltopentaose <=> D-Glucose + Maltotetraose in the cytosol. Maltodextrin glucosidase (maltopentaose) (EC 3.2.1.20, 3.2.1.74), encoded by KFX35351.1.
- H2O + Amylotriose <=> D-Glucose + Maltose in the cytosol. Maltodextrin glucosidase (maltotriose) (EC 3.2.1.20), encoded by KFX35351.1.
- H2O + Maltohexaose <=> D-Glucose + Maltopentaose in the cytosol. Maltodextrin glucosidase (maltohexaose) (EC 3.2.1.20), encoded by KFX35351.1.
- H2O + Maltotetraose <=> D-Glucose + Amylotriose in the cytosol. Maltodextrin glucosidase (maltotetraose), encoded by KFX35351.1.
- D-Glucose <=> D-Fructose in the cytosol. D-glucose aldose-ketose-isomerase (EC 5.3.1.5), encoded by KFX35466.1 or (EP10_04485 and KFX35379.1).
- D-fructose-1-phosphate + H2O <=> D-Fructose + Phosphate in the cytosol. rxn12188 (EC 3.1.3.68), encoded by KFX31593.1.
- H2O + Maltoheptaose <=> D-Glucose + Maltohexaose in the cytosol. Maltodextrin glucosidase (maltoheptaose) (EC 3.2.1.20), encoded by KFX35351.1.
- alpha-Methyl-D-glucoside + H2O <=> D-Glucose + Methanol in the cytosol. beta-glucosidase (methyl-alpha-D-glucoside) (EC 3.2.1.21), encoded by EP10_18475.
- beta-Methylglucoside + H2O <=> D-Glucose + Methanol in the cytosol. beta-glucosidase (EC 3.2.1.21), encoded by EP10_18475.
- H2O2 + Methanol <=> Formaldehyde + 2 H2O in the cytosol. methanol:hydrogen-peroxide oxidoreductase (EC 1.11.1.7, 1.11.1.6, 1.11.1.21), encoded by EP10_13695 or (EP10_13695 and KFX30990.1).
- Mycothiol + Formaldehyde + NAD <=> S-Formylmycothiol + H+ + NADH in the cytosol. formaldehyde:NAD+ oxidoreductase (mycothiol-formylating) (EC 1.2.1.-, 1.2.1.66), encoded by EP10_17245 and KFX31171.1.
- 2-Dehydropantoate <=> 3-Methyl-2-oxobutanoate + Formaldehyde in the cytosol. 2-dehydropantoate formaldehyde-lyase (3-methyl-2-oxobutanoate-forming) (EC 2.1.2.11, 4.1.2.12), encoded by EP10_03080 and KFX35716.1.
- hexanesulfonate + FMNH2 + O2 => hexanal + FMN + H2O + H+ + Sulfite in the cytosol. FMN-dependent monooxygenase (hexanesulfonate), encoded by EP10_02815 and KFX35743.1 and EP10_09730 and KFX33327.1.
- 14-methyl-trans-pentadec-2-enoyl-ACP + H+ + NADH => 14-methyl-pentadecanoyl-ACP + NAD in the cytosol. 14-methyl-trans-pentadec-2-enoyl-ACP:NAD+ oxidoreductase (A-specific) (EC 1.3.1.0), encoded by EP10_04970.
- ATP + Dephospho-CoA <=> 2'-(5''-triphosphoribosyl)-3'-dephospho-CoA + Adenine in the cytosol. ATP:3'-dephospho-CoA 5-triphosphoribosyltransferase (EC 2.7.8.25, 2.4.2.52), encoded by EP10_14790 and EP10_10225 and KFX33092.1.
- AIR + H2O <=> Toxopyrimidine + Glycolaldehyde + H+ + 0.5 O2 + Phosphate in the cytosol. 4-amino-5-hydroxymethyl-2-methylpyrimidine synthetase, encoded by EP10_01915.
- ATP + NH3 + Undecaprenyl-diphospho-N-acetylmuramoyl-(N-acetylglucosamine)-L-alanyl-D-glutamyl-L-lysyl-D-alanyl-D-alanine => ADP + H+ + Phosphate + Undecaprenyl-diphospho-N-acetylmuramoyl-(N-acetylglucosamine)-L-alanyl-D-glutaminyl-L-lysyl-D-alanyl-D-alanine in the cytosol. Undecaprenyl-diphospho-N-acetylmuramoyl-(N-acetylglucosamine)- (EC 6.3.1.2), encoded by EP10_15795 and EP10_17525.
- APS + trdrd => AMP + H+ + Sulfite + trdox in the cytosol. AMP,sulfite:thioredoxin-disulfide oxidoreductase(adenosine-5'-phosphosulfate-forming) (EC 1.8.4.10), encoded by EP10_10520.
- 10-methyl-trans-undec-2-enoyl-ACP + H+ + NADH => 10-methyl-undecanoyl-ACP + NAD in the cytosol. 10-methyl-trans-undec-2-enoyl-ACP:NAD+ oxidoreductase (A-specific) (EC 1.3.1.0), encoded by EP10_04970.
- 6-methyl-trans-hept-2-enoyl-ACP + H+ + NADH => 6-methyl-heptanoyl-ACP + NAD in the cytosol. 6-methyl-trans-hept-2-enoyl-ACP:NAD+ oxidoreductase (A-specific) (EC 1.3.1.0), encoded by EP10_04970.
- 3-Hydroxybutanoyl-CoA + NADP <=> Acetoacetyl-CoA + 2 H+ + NADPH in the cytosol. (S)-3-Hydroxybutanoyl-CoA:NADP+ oxidoreductase (EC 1.1.1.36, 1.1.1.157), encoded by EP10_12560 and KFX32536.1 and KFX31822.1 and EP10_17485 and EP10_13765.
- dATP + GMP + H+ <=> dADP + GDP in the cytosol. Guanylate kinase, encoded by EP10_01275 and KFX36466.1.
- NAD + 5beta-Cholestane-3alpha,7alpha,26-triol <=> H+ + NADH + 3alpha,7alpha-Dihydroxy-5beta-cholestan-26-al in the cytosol. rxn03282 (EC 1.1.1.1), encoded by KFX34733.1 and KFX34691.1 and KFX31005.1 and KFX31594.1 and EP10_06275 and EP10_06035 and KFX36073.1 and EP10_18160.
- H+ + NADH + (2E)-Octenoyl-CoA => NAD + Octanoyl-CoA in the cytosol. acyl-CoA dehydrogenase (octanoyl-CoA) (EC 1.3.99.3), encoded by EP10_08020.
- H2O + Brachiose => 2 D-Glucose in the cytosol. Isomaltose 6-alpha-D-glucanohydrolase (EC 3.2.1.10), encoded by KFX35351.1.
- => RNA transcription in the cytosol. RNA transcription, encoded by EP10_01030 and KFX34887.1 and KFX32751.1 and EP10_01035 and EP10_11805 and EP10_05475 and EP10_17165 and EP10_16820 and EP10_11630 and KFX31087.1 and EP10_11800 and EP10_00920 and EP10_16865 and EP10_07465.